quinpirole
Type: chemical
Organism: Homo sapiens
Identifier: CHEBI:75401

Targets:
quinpirole (chemical) up-regulates the activity of DRD2 by chemical activation. PMID 7576010
quinpirole (chemical) up-regulates the activity of DRD3 by chemical activation. PMID 7576010